MNXR117935: trihydroybiphenyl 3'-monooxygenase

Reaction: NADH (MNXM10) + H(+) (MNXM1) + biphenyl-2,2',3-triol (MNXM3552) + O2 (MNXM735438) = NAD(+) (MNXM8) + biphenyl-2,2',3,3'-tetraol (MNXM97381) + H2O (WATER)
Mass and charge balanced.
Compounds:
- NADH (MNXM10; chebi:57945), C21H27N7O14P2, charge -2, SMILES NC(=O)C1=CN([C@@H]2O[C@H](COP(=O)([O-])OP(=O)([O-])OC[C@H]3O[C@@H](N4C=NC5=C4N=CN=C5N)[C@H](O)[C@@H]3O)[C@@H](O)[C@H]2O)C=CC1
- H(+) (MNXM1; mnx:PROTON), H, charge 1, SMILES [H+]
- biphenyl-2,2',3-triol (MNXM3552; chebi:28517), C12H10O3, charge 0, SMILES OC1=CC=CC=C1C1=CC=CC(O)=C1O
- O2 (MNXM735438; chebi:15379), O2, charge 0, SMILES O=O
- NAD(+) (MNXM8; chebi:57540), C21H26N7O14P2, charge -1, SMILES NC(=O)C1=CC=C[N+]([C@@H]2O[C@H](COP(=O)([O-])OP(=O)([O-])OC[C@H]3O[C@@H](N4C=NC5=C4N=CN=C5N)[C@H](O)[C@@H]3O)[C@@H](O)[C@H]2O)=C1
- biphenyl-2,2',3,3'-tetraol (MNXM97381; chebi:147330), C12H10O4, charge 0, SMILES OC1=C(O)C(C2=CC=CC(O)=C2O)=CC=C1
- H2O (WATER; mnx:WATER), H2O, charge 0, SMILES [H]O[H]
EC numbers: 1.14.13; 1.14.13.-

The same reaction in each source database:
- MetaCyc RXN-13169 (trihydroybiphenyl 3'-monooxygenase): 2,2',3-trihydroxybiphenyl + dioxygen + NADH + H+ => 2,2',3,3'-tetrahydroxybiphenyl + NAD+ + H2O
- Rhea 63516: biphenyl-2,2',3-triol + NADH + O2 + H(+) = biphenyl-2,2',3,3'-tetraol + NAD(+) + H2O
- ModelSEED rxn23438 (trihydroybiphenyl 3'-monooxygenase; RXN-13169.c): NADH + O2 + H+ + 2,2',3-Trihydroxybiphenyl = H2O + NAD + 2,2',3,3'-tetrahydroxybiphenyl
